Regulon: DVU0569 regulon
Species: Desulfovibrio vulgaris Hildenborough
Database: RegPrecise 3
Biological process: Amino acid metabolism
Regulator family: Fis
Regulator locus tag: DVU0569
Regulog: DVU0569 - Desulfovibrionales
Regulator type: Transcription factor
Regulation mode: activator
Size: 1 genes in 1 operons
Method: comparative genomics reconstruction; positions are relative to the first gene's start codon

Regulated operons:
- ald. Sites: TGGTTGGTTTACATTCCA at -369 (score 4.8); TGGCATGTTTTAGGACCA at -303 (score 5.2). Genes: ald (DVU0571): Alanine dehydrogenase (EC 1.4.1.1).
